# delta7-avenasterol:NADP+ 3-oxidoreductase
KEGG reaction R12401

Equation
Avenastenone + NADPH + H+ <=> Delta7-Avenasterol + NADP+

Compounds
- NADPH (C00005, C21H30N7O17P3)
- NADP+ (C00006, C21H29N7O17P3)
- H+ (C00080, H)
- Delta7-Avenasterol (C15782, C29H48O)
- Avenastenone (C22123, C29H46O)

Substrate-product pairs
- Delta7-Avenasterol / Avenastenone (RC00144)

Pathways
- Steroid biosynthesis (map00100)
- Metabolic pathways (map01100)
- Biosynthesis of secondary metabolites (map01110)

Modules
- Phytosterol biosynthesis, squalene 2,3-epoxide => campesterol/sitosterol (M00917)

Enzymes
- 3beta-hydroxysteroid 3-dehydrogenase (EC 1.1.1.270)
